(31R)-8,12-diethyl-71,71-dihydroxybacteriochlorophyllide c (cpd33709) in ModelSEED biochemistry

formula C35H37MgN4O6, charge -1, mass 632.998; SMILES CCC1=C(C(O)O)C2=Cc3c([C@@H](C)O)c(C)c4[n]3[Mg]35<-[N]2=C1C=c1c(CC)c2c([n]13)=C(CC2=O)C1=[N]->5C(=C4C)[C@@H](C)[C@@H]1CCC(=O)[O-]

MetaCyc CPD-19767

Formed in:
- H2O + S-Adenosyl-L-methionine + (31R)-8,12-diethyl-71-hydroxybacteriochlorophyllide c <=> L-Methionine + H+ + 5'-Deoxyadenosine + (31R)-8,12-diethyl-71,71-dihydroxybacteriochlorophyllide c (rxn40823)
Consumed in:
- (31R)-8,12-diethyl-71,71-dihydroxybacteriochlorophyllide c <=> H2O + (31R)-8,12-diethylbacteriochlorophyllide e (rxn43457)